Pulsatilla saponin D
Mus musculus, Comparative Toxicogenomics Database, MeSH C000601508

Pulsatilla saponin D results in increased expression of protein:
- Atf3, Bax, Cdkn1a (PMID 39954838)

Pulsatilla saponin D results in decreased expression of protein:
- Ccnd1, Cdk2, Mki67 (PMID 39954838)

Pulsatilla saponin D results in increased cleavage of protein:
- Casp3, Casp9 (PMID 39954838)

Pulsatilla saponin D results in increased phosphorylation of protein:
- Jun, Mapk8 (PMID 39954838)

Interactions in context:
- ATF3 protein affects the reaction [Pulsatilla saponin D results in increased cleavage of CASP3 protein] (PMID 39954838)
- pyrazolanthrone inhibits the reaction [Pulsatilla saponin D results in increased cleavage of CASP3 protein] (PMID 39954838)
- Pulsatilla saponin D results in increased expression of and results in increased phosphorylation of JUN protein (PMID 39954838)
- pyrazolanthrone inhibits the reaction [Pulsatilla saponin D results in increased phosphorylation of JUN protein] (PMID 39954838)
- pyrazolanthrone inhibits the reaction [Pulsatilla saponin D results in increased phosphorylation of MAPK8 protein] (PMID 39954838)

Effects on cell and tissue processes:
- ATF3 protein affects the reaction [Pulsatilla saponin D results in increased apoptotic process], in Bone and Bones, Cell Line, Tumor (PMID 39954838)
- Pulsatilla saponin D results in increased apoptotic process, in Bone and Bones, Cell Line, Tumor (PMID 39954838)
- Pulsatilla saponin D results in decreased cell chemotaxis, in Bone and Bones, Cell Line, Tumor (PMID 39954838)
- Pulsatilla saponin D results in decreased cell growth, in Bone and Bones, Cell Line, Tumor (PMID 39954838)
- Pulsatilla saponin D results in decreased cell population proliferation, in Bone and Bones, Cell Line, Tumor (PMID 39954838)
- Pulsatilla saponin D results in decreased cellular metabolic process, in Bone and Bones, Cell Line, Tumor (PMID 39954838)
- [Pulsatilla saponin D affects mitotic cell cycle process] which results in increased G0 to G1 transition, in Bone and Bones, Cell Line, Tumor (PMID 39954838)
- [Pulsatilla saponin D affects mitotic cell cycle process] which results in decreased G2/M transition of mitotic cell cycle, in Bone and Bones, Cell Line, Tumor (PMID 39954838)
- [Pulsatilla saponin D affects regulation of mitochondrial membrane potential] which results in increased mitochondrial depolarization, in Bone and Bones, Cell Line, Tumor, Mitochondria (PMID 39954838)
- Pulsatilla saponin D results in increased mitochondrial depolarization, in Bone and Bones, Cell Line, Tumor, Mitochondria (PMID 39954838)
- Pulsatilla saponin D affects mitotic cell cycle process, in Bone and Bones, Cell Line, Tumor (PMID 39954838)
- [Pulsatilla saponin D affects mitotic cell cycle process] which results in decreased mitotic S phase, in Bone and Bones, Cell Line, Tumor (PMID 39954838)
- Pulsatilla saponin D affects regulation of mitochondrial membrane potential, in Bone and Bones, Cell Line, Tumor, Mitochondria (PMID 39954838)
- Pulsatilla saponin D results in decreased wound healing, spreading of cells, in Bone and Bones, Cell Line, Tumor (PMID 39954838)
